# S-adenosyl-L-methionine:8,12-diethyl-3-vinylbacteriochlorophyllide-d C-8(2)-methyltransferase
KEGG reaction R11508

Equation:
8,12-Diethyl-3-vinylbacteriochlorophyllide d + S-Adenosyl-L-methionine <=> 12-Ethyl-8-propyl-3-vinylbacteriochlorophyllide d + S-Adenosyl-L-homocysteine

Compounds:
* S-Adenosyl-L-methionine (C00019, C15H22N6O5S)
* S-Adenosyl-L-homocysteine (C00021, C14H20N6O5S)
* 8,12-Diethyl-3-vinylbacteriochlorophyllide d (C21427, C34H34MgN4O3)
* 12-Ethyl-8-propyl-3-vinylbacteriochlorophyllide d (C21428, C35H36MgN4O3)

Substrate-product pairs:
* 8,12-Diethyl-3-vinylbacteriochlorophyllide d / 12-Ethyl-8-propyl-3-vinylbacteriochlorophyllide d (RC03458)

Pathways:
* Porphyrin metabolism (map00860)
* Biosynthesis of secondary metabolites (map01110)

Enzymes:
* bacteriochlorophyllide d C-82-methyltransferase (EC 2.1.1.332)

Orthologs:
* bacteriochlorophyllide d C-8(2)-methyltransferase (bchQ, K13601)

Comment:
* radical SAM

Cross-references:
* RHEA: 49175
